Automatic matches of the figure's words to Homo sapiens gene names (unchecked): TNFSF14, FASTK, PLXNA3

Caption: ApoB-48 and apoB-100 flux during constant feeding. Flux (numbers above arrows, in mg/kg/day) indicates the amount of apoB through each metabolic pathway. The percentages in parentheses indicate the proportions of apoB from the originating compartment going through a particular pathway. Because of the nonsteady state of the fluxes and pool sizes, the values given are averages over the 9 h study.
Paper: Metabolism of apoB lipoproteins of intestinal and hepatic origin during constant feeding of small amounts of fat. Chunyu Zheng, et al. J Lipid Res. ;47(8):1771-1779. PMC3219222, Fig. 3
Pathway figure: ApoB-48 and apoB-100 flux during constant feeding
